Text mining of the figure suggests these Homo sapiens genes: MITF, NFATC1, MVP, CTSK, 100187907, MMP9

Caption: Proposed model of MVP as a negative osteoclast regulator. MVP functions as a binding partner of calcineurin and antagonizes osteoclast formation and activity by attenuating the calcineurin-NFATc1 signaling axis.
Paper: Major vault protein (MVP) negatively regulates osteoclastogenesis via calcineurin-NFATc1 pathway inhibition. Lichan Yuan, et al. Theranostics. 2021;11(15):7247-7261. PMC8210610, F8
Pathway figure: Major vault protein (MVP) negatively regulates osteoclastogenesis via calcineurin-NFATc1 pathway inhibition
